# EGR1 (early growth response 1)

Organism: Homo sapiens
Source: HTRIdb
Content: experimentally verified transcription factor binding to human genes, grouped by technique and paper

Chromatin Immunoprecipitation, PMID 12235180 (1):
LDLR

Chromatin Immunoprecipitation, PMID 12690110 (1):
CDKN1A

Chromatin Immunoprecipitation, PMID 17822668 (1):
- TP73 (tumor protein p73)

Chromatin Immunoprecipitation, PMID 18061571 (1):
ELK1

Chromatin Immunoprecipitation, PMID 18506761 (1):
HIF1A

Chromatin Immunoprecipitation, PMID 18588995 (1):
EAPP

Electrophoretic Mobility Shift Assay, PMID 10436859 (1):
ALOX5

Electrophoretic Mobility Shift Assay, PMID 10828020 (1):
- FLT1 (fms related receptor tyrosine kinase 1)

Electrophoretic Mobility Shift Assay, PMID 11502738 (1):
CCND1

Electrophoretic Mobility Shift Assay, PMID 12011097 (1):
PPARG

Electrophoretic Mobility Shift Assay, PMID 16260776 (1):
NAB2

Electrophoretic Mobility Shift Assay, PMID 16464174 (1):
SLC9A3

Electrophoretic Mobility Shift Assay, PMID 16489044 (1):
ATF3

Electrophoretic Mobility Shift Assay, PMID 18281035 (1):
WNT4

Electrophoretic Mobility Shift Assay, PMID 18698092 (1):
- TBXA2R (thromboxane A2 receptor)

Electrophoretic Mobility Shift Assay, PMID 20489156 (1):
VEGFA

Electrophoretic Mobility Shift Assay, PMID 7559553 (1):
- MYB (MYB proto-oncogene, transcription factor)

Electrophoretic Mobility Shift Assay, PMID 8576248 (1):
F3

Electrophoretic Mobility Shift Assay, PMID 8634146 (1):
- IGF2 (insulin like growth factor 2)

Electrophoretic Mobility Shift Assay, PMID 8774732 (1):
VAMP2

Electrophoretic Mobility Shift Assay, PMID 9233624 (1):
CD19

Electrophoretic Mobility Shift Assay, PMID 9351401 (1):
- PDGFA (platelet derived growth factor subunit A)

Electrophoretic Mobility Shift Assay, PMID 9933644 (1):
FN1
